Organism: Dictyostelium discoideum
Source: Gene Ontology annotations (dictyBase)

Repressed targets (1):
- dhkA (Q54U87), HisK family protein kinase: target of protein kinase inhibitor activity, mutant phenotype, PMID 15897458

Protein: acbA
Regulator gene: DDB_G0270658, acyl-CoA binding protein
